CLASP2 (Homo sapiens): relations recorded in Comparative Toxicogenomics Database
Pathway Commons computed the links between genes from records about chemicals. Many just mean that two genes share a chemical or a treatment in the cited papers.

CLASP2 has its expression controlled by ESR2 [PMID 20404318]; NOG [PMID 27188386].
CLASP2 has its state changed by ABCB1 [PMID 25728017, 28903495]; ALAD [PMID 16341691, 19515364, 20510440, 28903495, 30025905, 30081045]; ALDH2 [PMID 28212632, 28903495]; AQP7 [PMID 11972053, 32406909]; AQP9 [PMID 11972053, 19341753, 32406909]; AS3MT [PMID 28537708, 32406909]; BACH1 [PMID 28903495, 36096218]; CTSL [PMID 23968587, 32406909]; GCLM [PMID 25728017, 28903495]; GSTO1 [PMID 16930657, 32406909]; GSTT1 [PMID 25728017, 28903495]; HECTD4 [PMID 28212632, 28903495]; MT2A [PMID 22005883, 28903495]; MYL2 [PMID 28212632, 28903495]; OGA; PNP [PMID 12928150, 19248796, 32406909]; SLC11A2 [PMID 25483413, 28903495]; SLC4A7 [PMID 17687451, 28903495]; SLCO1B1 [PMID 16479312, 32406909]; STIM1 [PMID 24953315, 28903495]; TRPC1 [PMID 24953315, 28903495]; VDR [PMID 19515364, 20692022, 23433214, 28903495].
CLASP2 is affected by (-)-demecolcine [PMID 23649840]; 17beta-estradiol [PMID 14699072, 20404318]; FR900359 [PMID 37730182]; Mercury [PMID 16823088]; Resveratrol [PMID 23557933]; Vincristine [PMID 23649840]; aflatoxin B1 [PMID 27153756]; all-trans-retinoic acid [PMID 23724009, 33167477]; aristolochic acid A [PMID 33212167]; arsenite(3-) [PMID 32406909]; atrazine [PMID 22378314]; benzo[a]pyrene [PMID 20064835, 27901495]; benzo[a]pyrene diol epoxide I [PMID 19150397]; caffeine [PMID 35688186]; coumarin [PMID 35688186]; dorsomorphin [PMID 27188386]; doxorubicin [PMID 29803840]; entinostat [PMID 27188386]; enzyme inhibitor [PMID 23301498]; ethyl methanesulfonate [PMID 23649840]; formaldehyde [PMID 23649840]; hydralazine [PMID 17183730]; ivermectin [PMID 32959892]; lead(0) [PMID 28903495]; methyl methanesulfonate [PMID 23649840].
CLASP2 is affected by methylmercury chloride [PMID 23103053, 28001369]; ochratoxin A [PMID 29098329]; phenylmercury acetate [PMID 26272509, 27188386]; quercetin [PMID 21632981]; sunitinib [PMID 31533062]; thimerosal [PMID 27188386]; trichostatin A [PMID 24935251, 26272509, 27188386]; valproic acid [PMID 17183730, 23179753, 25979313, 27188386, 29154799].
CLASP2 is in a complex with G3BP1.